# C1b-C2x:*-*:C8y+C8y-C2y+C8y; C4a-C1y:*-C1z:C8y+O4a-C2y+O2x; C5x-C1z:O5x+*+*-*+C1y+O2x:C2y+N1x-C2y+N1x; N4x-N2x:*-*:C8y+C8y-C2y+C2y; O4a-O2x:*-C1z:C4a-C1y
KEGG reaction class RC03396 (atom-type changes at the reaction centre, the different atoms and the matched atoms)

Substrate-product pairs:
  Red chlorophyll catabolite / Epoxypheophorbide a

Reactions:
  Epoxypheophorbide a + H2O <=> Red chlorophyll catabolite (R11228)
